# Operon: Lysine Decarboxylase Inactivation (SMP0002267, PW002335)

Organism: Escherichia coli
Category: Protein Pathway / Gene Regulatory; Cellular Response

## Description
The lysine carboxylase operon consists of cadB and cadA genes. This operon's transcription activation can be controlled by GadE-RcsB DNA binding transcriptional activator, GadX (GadX DNA-binding transcriptional dual regulator) , CadC (CadC DNA-binding transcriptional activator) or Lrp (Lrp transcriptional dual regulator) in unspecified binding site locations. This operon's transcription inactivation is controlled by H-NS (H-NS DNA-binding transcriptional dual regulator) binding to -32, -129, -175, -260 or -317 bp of the promoter site. This operon's transcription inactivation can also be controlled by ArcA-Phosphorylated DNA-binding transcriptional dual regulator binding to -179 bp of the promoter site under anaerobic conditions

## Proteins
DNA-binding protein H-NS (hns, P0ACF8)

## Reactions
1. DNA-binding protein H-NS (hns) => DNA-binding protein H-NS (hns) (the change is not specified)

## References
PMID 2527331, PMID 7001435, PMID 24816374, PMID 7830562, PMID 19703467, PMID 14702398, PMID 14529615, PMID 9692215, PMID 21034467, PMID 20435136, PMID 16491024, PMID 3163049, PMID 14711822, PMID 21890697, PMID 1556086, PMID 8195083, PMID 8808945, PMID 6767681, PMID 9171439, PMID 9075621, PMID 9172436, PMID 21441513, PMID 8381784, PMID 7836317, PMID 8022268, PMID 18086202, PMID 1370290, PMID 2841565